LRSAM1: pathway-derived functional interactions
Reactome functional interaction network. Organism: Homo sapiens.

- LRSAM1 is acted on by [expression control] BRCA1, TAF1.